Ticlopidine Action Pathway (SMP0000261, PW000287)

Organism: Homo sapiens
Category: Metabolite Pathway / Drug Action

Summary
Ticlopidine, marketed as Ticlid, is an antiplatelet drug that targets the P2Y12 receptor of platelets. Ticlopidine is taken orally and is a prodrug that must be metabolically activated before it can be effective. It first enters the liver and enters the endoplasmic reticulum where it is metabolized to form the active metabolite. First, it is catalyzed by cytochromes P450 2C19, 2B6 and 1A2 into 2-oxoclopidogrel. Secondly, it is processed by cytochromes P450 2B6, 2C9, 2C19, 3A4, 3A5, and serum paraoxonase/arylesterase 1 into the active metabolite of clopidogrel. The active metabolite of clopidogrel then enters the blood stream, where it binds irreversibly to the P2Y purinoreceptor 12 on the surface of platelet cells, preventing ADP from binding to and activating it. Clopidogrel prevents the activation of the Gi protein associated with the P2Y12 receptor from inactivating adenylate cyclase in the platelet, leading to a buildup of cAMP. This cAMP then activates calcium efflux pumps, preventing calcium buildup in the platelet, which would cause activation, and later, aggregation.

Steps
1. Ticlopidine => P2Y purinoceptor 12 (P2RY12); in Cell Membrane

Proteins
P2Y purinoceptor 12 (P2RY12, Q9H244)

Metabolites
Ticlopidine

References
PMID 18520712, PMID 3304967, PMID 11196645, PMID 11104774, PMID 11502873